3-Octaprenyl-4-hydroxybenzoate (5 repeating units) (cpd15208) in ModelSEED biochemistry

formula C37H53O3, charge -1, mass 545.0

BiGG 3ophb_5

Formed in:
- 4-Hydroxybenzoate + Farnesylfarnesylgeraniol <=> PPi + 3-Octaprenyl-4-hydroxybenzoate (5 repeating units) (rxn09574, EC 2.5.1.39)
- 3-Octaprenyl-4-hydroxybenzoate (5 repeating units) [inside] <=> 3-Octaprenyl-4-hydroxybenzoate (5 repeating units) [outside] (rxn09797)
Consumed in:
- H+ + 3-Octaprenyl-4-hydroxybenzoate (5 repeating units) <=> CO2 + 2-Octaprenylphenol (5 repeating units) (rxn09569)